EC 2.3.1.89: tetrahydrodipicolinate N-acetyltransferase

Reaction catalysed:
- (S)-2,3,4,5-tetrahydrodipicolinate + acetyl-CoA + H2O = L-2-acetamido-6-oxoheptanedioate + CoA
Other names: tetrahydrodipicolinate acetylase
Class: Transferases (EC 2.-.-.-) > Acyltransferases (EC 2.3.-.-) > Transferring groups other than amino-acyl groups (EC 2.3.1.-)
Rhea reactions: (S)-2,3,4,5-tetrahydrodipicolinate + acetyl-CoA + H2O = L-2-acetamido-6-oxoheptanedioate + CoA (RHEA:13085)
Pathways recorded on its proteins:
- Amino-acid biosynthesis; L-lysine biosynthesis via DAP pathway; LL-2,6-diaminopimelate from (S)-tetrahydrodipicolinate (acetylase route) (125)

Swiss-Prot proteins (125 in 125 organisms):
- Alkaliphilus metalliredigens (strain QYMF): dapH (A6TT15)
- Anoxybacillus flavithermus (strain DSM 21510 / WK1): dapH (B7GIC1)
- Bacillus anthracis: dapH (Q81MQ2)
- Bacillus anthracis (strain A0248): dapH (C3P6Y8)
- Bacillus anthracis (strain CDC 684 / NRRL 3495): dapH (C3LI47)
- Bacillus cereus (strain 03BB102): dapH (C1EPZ5)
- Bacillus cereus (strain AH187): dapH (B7HMV2)
- Bacillus cereus (strain AH820): dapH (B7JKV5)
- Bacillus cereus (strain ATCC 10987 / NRS 248): dapH (Q731Y5)
- Bacillus cereus (strain ATCC 14579 / DSM 31 / CCUG 7414 / JCM 2152 / NBRC 15305 / NCIMB 9373 / NCTC 2599 / NRRL B-3711): dapH (Q819J5)
- Bacillus cereus (strain B4264): dapH (B7H6W8)
- Bacillus cereus (strain G9842): dapH (B7IVL8)
- Bacillus cereus (strain Q1): dapH (B9IW61)
- Bacillus cereus (strain ZK / E33L): dapH (Q635U7)
- Bacillus cytotoxicus (strain DSM 22905 / CIP 110041 / 391-98 / NVH 391-98): dapH (A7GS09)
- Bacillus licheniformis (strain ATCC 14580 / DSM 13 / JCM 2505 / CCUG 7422 / NBRC 12200 / NCIMB 9375 / NCTC 10341 / NRRL NRS-1264 / Gibson 46): dapH (Q65K85)
- Bacillus mycoides (strain KBAB4) (Bacillus weihenstephanensis): dapH (A9VUE3)
- Bacillus pumilus (strain SAFR-032): dapH (A8FCN1)
- Bacillus subtilis (strain 168): dapH (O34981)
- Bacillus thuringiensis (strain Al Hakam): dapH (A0RHZ3)
- Bacillus thuringiensis subsp. konkukian (strain 97-27): dapH (Q6HEI4)
- Bacillus velezensis (strain DSM 23117 / BGSC 10A6 / LMG 26770 / FZB42) (Bacillus amyloliquefaciens subsp. plantarum): dapH (A7Z432)
- Brevibacillus brevis (strain 47 / JCM 6285 / NBRC 100599): dapH (C0ZGH9)
- Caldanaerobacter subterraneus subsp. tengcongensis (strain DSM 15242 / JCM 11007 / NBRC 100824 / MB4) (Thermoanaerobacter tengcongensis): dapH (Q8RBI7)
- Clostridioides difficile (strain 630) (Peptoclostridium difficile): dapH (Q17ZX2)
- Clostridium acetobutylicum (strain ATCC 824 / DSM 792 / JCM 1419 / IAM 19013 / LMG 5710 / NBRC 13948 / NRRL B-527 / VKM B-1787 / 2291 / W): dapH (Q97GI6)
- Clostridium beijerinckii (strain ATCC 51743 / NCIMB 8052) (Clostridium acetobutylicum): dapH (A6LUD2)
- Clostridium botulinum (strain 657 / Type Ba4): dapH (C3KTL7)
- Clostridium botulinum (strain ATCC 19397 / Type A): dapH (A7FYA5)
- Clostridium botulinum (strain Alaska E43 / Type E3): dapH (B2V5B7)
- Clostridium botulinum (strain Eklund 17B / Type B): dapH (B2TS78)
- Clostridium botulinum (strain Hall / ATCC 3502 / NCTC 13319 / Type A): dapH (A5I6N5)
- Clostridium botulinum (strain Kyoto / Type A2): dapH (C1FL32)
- Clostridium botulinum (strain Langeland / NCTC 10281 / Type F): dapH (A7GI22)
- Clostridium botulinum (strain Loch Maree / Type A3): dapH (B1L0V4)
- Clostridium botulinum (strain Okra / Type B1): dapH (B1IMX1)
- Clostridium novyi (strain NT): dapH (A0PZL5)
- Clostridium perfringens (strain 13 / Type A): dapH (Q8XJ52)
- Clostridium perfringens (strain ATCC 13124 / DSM 756 / JCM 1290 / NCIMB 6125 / NCTC 8237 / Type A): dapH (Q0TP51)
- Clostridium perfringens (strain SM101 / Type A): dapH (Q0SRS1)
- Enterococcus faecalis (strain ATCC 700802 / V583): dapH (Q836H8)
- Exiguobacterium artemiae (strain DSM 17290 / CCUG 55495 / CIP 109462 / JCM 13490 / 255-15) (Exiguobacterium sibiricum): dapH (B1YJ41)
- Exiguobacterium sp. (strain ATCC BAA-1283 / AT1b): dapH (C4L2D4)
- Fervidobacterium nodosum (strain ATCC 35602 / DSM 5306 / Rt17-B1): dapH (A7HJ58)
- Geobacillus kaustophilus (strain HTA426): dapH (Q5L146)
- Geobacillus sp. (strain WCH70): dapH (C5D826)
- Geobacillus thermodenitrificans (strain NG80-2): dapH (A4ILT5)
- Halalkalibacterium halodurans (strain ATCC BAA-125 / DSM 18197 / FERM 7344 / JCM 9153 / C-125) (Bacillus halodurans): dapH (Q9K9H8)
- Kosmotoga olearia (strain ATCC BAA-1733 / DSM 21960 / TBF 19.5.1): dapH (C5CHX7)
- Lacticaseibacillus casei (strain BL23) (Lactobacillus casei): dapH (B3W7E7)
- Lacticaseibacillus paracasei (strain ATCC 334 / BCRC 17002 / CCUG 31169 / CIP 107868 / KCTC 3260 / NRRL B-441) (Lactobacillus paracasei): dapH (Q03CW1)
- Lactiplantibacillus plantarum (strain ATCC BAA-793 / NCIMB 8826 / WCFS1) (Lactobacillus plantarum): dapH (Q88V23)
- Lactobacillus acidophilus (strain ATCC 700396 / NCK56 / N2 / NCFM): dapH (Q5FKR1)
- Lactobacillus helveticus (strain DPC 4571): dapH (A8YUT1)
- Lactococcus lactis subsp. cremoris (strain MG1363): dapH (A2RI05)
- Lactococcus lactis subsp. cremoris (strain SK11): dapH (Q032G9)
- Lactococcus lactis subsp. lactis (strain IL1403) (Streptococcus lactis): dapH (Q9CIS5)
- Leuconostoc citreum (strain KM20): dapH (B1MZN0)
- Leuconostoc mesenteroides subsp. mesenteroides (strain ATCC 8293 / DSM 20343 / BCRC 11652 / CCM 1803 / JCM 6124 / NCDO 523 / NBRC 100496 / NCIMB 8023 / NCTC 12954 / NRRL B-1118 / 37Y): dapH (Q03YE4)
- Ligilactobacillus salivarius (strain UCC118) (Lactobacillus salivarius): dapH (Q1WUQ8)
- Limosilactobacillus fermentum (strain NBRC 3956 / LMG 18251) (Lactobacillus fermentum): dapH (B2GC09)
- Limosilactobacillus reuteri (strain DSM 20016) (Lactobacillus reuteri): dapH (A5VJ56)
- Limosilactobacillus reuteri subsp. reuteri (strain JCM 1112) (Lactobacillus reuteri): dapH (B2G6M7)
- Listeria innocua serovar 6a (strain ATCC BAA-680 / CLIP 11262): dapH (Q92D11)
- Listeria ivanovii: dapH (Q6LAN4)
- Listeria monocytogenes serotype 4a (strain HCC23): dapH (B8DEC4)
- Listeria monocytogenes serotype 4b (strain CLIP80459): dapH (C1L1T2)
- Listeria monocytogenes serotype 4b (strain F2365): dapH (Q721F5)
- Listeria monocytogenes serovar 1/2a (strain ATCC BAA-679 / EGD-e): dapH (Q8Y8A1)
- Listeria welshimeri serovar 6b (strain ATCC 35897 / DSM 20650 / CCUG 15529 / CIP 8149 / NCTC 11857 / SLCC 5334 / V8): dapH (A0AHD1)
- Methanopyrus kandleri (strain AV19 / DSM 6324 / JCM 9639 / NBRC 100938): dapH (Q8TY70)
- Oceanobacillus iheyensis (strain DSM 14371 / CIP 107618 / JCM 11309 / KCTC 3954 / HTE831): dapH (Q8ERA4)
- Oenococcus oeni (strain ATCC BAA-331 / PSU-1): dapH (Q04FS3)
- Pediococcus pentosaceus (strain ATCC 25745 / CCUG 21536 / LMG 10740 / 183-1w): dapH (Q03HT0)
- Petrotoga mobilis (strain DSM 10674 / SJ95): dapH (A9BHR6)
- Pseudothermotoga lettingae (strain ATCC BAA-301 / DSM 14385 / NBRC 107922 / TMO) (Thermotoga lettingae): dapH (A8F8L8)
- Shouchella clausii (strain KSM-K16) (Alkalihalobacillus clausii): dapH (Q5WF92)
- Staphylococcus aureus: dapH (Q9EZ10)
- Staphylococcus aureus (strain COL): dapH (Q5HG23)
- Staphylococcus aureus (strain JH1): dapH (A6U1L8)
- Staphylococcus aureus (strain JH9): dapH (A5ISS9)
- Staphylococcus aureus (strain MRSA252): dapH (Q6GH11)
- Staphylococcus aureus (strain MSSA476): dapH (Q6G9G4)
- Staphylococcus aureus (strain MW2): dapH (Q7A0X6)
- Staphylococcus aureus (strain Mu3 / ATCC 700698): dapH (A7X274)
- Staphylococcus aureus (strain Mu50 / ATCC 700699): dapH (Q7A2S0)
- Staphylococcus aureus (strain N315): dapH (Q7A5P7)
- Staphylococcus aureus (strain NCTC 8325 / PS 47): dapH (Q2FYN7)
- Staphylococcus aureus (strain Newman): dapH (A6QGU8)
- Staphylococcus aureus (strain USA300 / TCH1516): dapH (A8Z3X5)
- Staphylococcus aureus (strain USA300): dapH (Q2FH41)
- Staphylococcus aureus (strain bovine RF122 / ET3-1): dapH (Q2YXZ7)
- Staphylococcus carnosus (strain TM300): dapH (B9DP25)
- Staphylococcus epidermidis (strain ATCC 12228 / FDA PCI 1200): dapH (Q8CSM7)
- Staphylococcus epidermidis (strain ATCC 35984 / DSM 28319 / BCRC 17069 / CCUG 31568 / BM 3577 / RP62A): dapH (Q5HPE5)
- Staphylococcus haemolyticus (strain JCSC1435): dapH (Q4L6A2)
- Staphylococcus saprophyticus subsp. saprophyticus (strain ATCC 15305 / DSM 20229 / NCIMB 8711 / NCTC 7292 / S-41): dapH (Q49XJ9)
- Streptococcus gordonii (strain Challis / ATCC 35105 / BCRC 15272 / CH1 / DL1 / V288): dapH (A8AUL9)
- Streptococcus mutans serotype c (strain ATCC 700610 / UA159): dapH (Q8DVY7)
- Streptococcus pneumoniae (strain 70585): dapH (C1CAS4)
- Streptococcus pneumoniae (strain ATCC 700669 / Spain 23F-1): dapH (B8ZPL9)
- Streptococcus pneumoniae (strain ATCC BAA-255 / R6): dapH (Q8DN54)
- Streptococcus pneumoniae (strain CGSP14): dapH (B2IN15)
- Streptococcus pneumoniae (strain Hungary19A-6): dapH (B1I9G3)
- Streptococcus pneumoniae (strain JJA): dapH (C1CH25)
- Streptococcus pneumoniae (strain P1031): dapH (C1CN43)
- Streptococcus pneumoniae (strain Taiwan19F-14): dapH (C1CU00)
- Streptococcus pneumoniae serotype 19F (strain G54): dapH (B5E3A4)
- Streptococcus pneumoniae serotype 2 (strain D39 / NCTC 7466): dapH (Q04I77)
- Streptococcus pneumoniae serotype 4 (strain ATCC BAA-334 / TIGR4): dapH (Q97NE6)
- Streptococcus sanguinis (strain SK36): dapH (A3CQT5)
- Streptococcus suis (strain 05ZYH33): dapH (A4VY24)
- Streptococcus suis (strain 98HAH33): dapH (A4W4B5)
- Streptococcus thermophilus (strain ATCC BAA-250 / LMG 18311): dapH (Q5M2I4)
- Streptococcus thermophilus (strain ATCC BAA-491 / LMD-9): dapH (Q03IN0)
- Streptococcus thermophilus (strain CNRZ 1066): dapH (Q5LXY2)
- Streptococcus uberis (strain ATCC BAA-854 / 0140J): dapH (B9DVY7)
- Thermoanaerobacter pseudethanolicus (strain ATCC 33223 / 39E) (Clostridium thermohydrosulfuricum): dapH (B0KAL9)
- Thermoanaerobacter sp. (strain X514): dapH (B0K4I5)
- Thermosipho africanus (strain TCF52B): dapH (B7IF15)
- Thermosipho melanesiensis (strain DSM 12029 / CIP 104789 / BI429): dapH (A6LP60)
- Thermotoga maritima (strain ATCC 43589 / DSM 3109 / JCM 10099 / NBRC 100826 / MSB8): dapH (Q9X1K7)
- Thermotoga neapolitana (strain ATCC 49049 / DSM 4359 / NBRC 107923 / NS-E): dapH (B9K867)
- Thermotoga petrophila (strain ATCC BAA-488 / DSM 13995 / JCM 10881 / RKU-1): dapH (A5IM64)
- Thermotoga sp. (strain RQ2): dapH (B1LBQ9)
